MNXR203500: reaction in the MetaNetX namespace

Reaction: acetyl-CoA + L-Alanyl-tRNA(Ala) = N-acetyl-L-alanyl-tRNA(Ala) + CoA
Not balanced or not checked.
Compounds:
- acetyl-CoA (MNXM1104266; chebi:57288), C23H34N7O17P3S, charge -4, SMILES CC(=O)SCCNC(=O)CCNC(=O)[C@H](O)C(C)(C)COP(=O)([O-])OP(=O)([O-])OC[C@H]1O[C@@H](N2C=NC3=C2N=CN=C3N)[C@H](O)[C@@H]1OP(=O)([O-])[O-]
- L-Alanyl-tRNA(Ala) (MNXM741209; biggM:alatrna), C13H18N6O4*, charge 1, SMILES [*]CC1OC(N2C=NC3=C2N=CN=C3N)C(OC(=O)C(C)[NH3+])C1O
- N-acetyl-L-alanyl-tRNA(Ala) (MNXM1563491; rheaG:19808)
- CoA (MNXM727276; chebi:57287), C21H32N7O16P3S, charge -4, SMILES CC(C)(COP(=O)([O-])OP(=O)([O-])OC[C@H]1O[C@@H](N2C=NC3=C2N=CN=C3N)[C@H](O)[C@@H]1OP(=O)([O-])[O-])[C@@H](O)C(=O)NCCC(=O)NCCS

The same reaction in each source database:
- Rhea 82083: L-alanyl-tRNA(Ala) + acetyl-CoA = N-acetyl-L-alanyl-tRNA(Ala) + CoA + H(+)
